Curated chemical-gene interactions, Comparative Toxicogenomics Database
Organism: Mus musculus

The compound results in increased expression of protein:
- Trp53 (PMID 9667752)

Compound: ethyl acrylate (MeSH C040833)
